Wound-Induced Polyploidy Is Required for Tissue Repair
Wound-Induced Polyploidy Is Required for Tissue Repair. Vicki P. Losick. Adv Wound Care (New Rochelle). 2016 Jun 1;5(6):271-278. PMC4876532, Figure 4.

The Hippo pathway regulates tissue repair by cell division or endoreplication. The Hippo signal transduction pathway regulates the cotranscriptional activator Yorkie (Yki) to control tissue repair by cell division or endoreplication depending on the cell's differentiated state. In stem cells, Yki induces expression of the S phase cyclin E stimulating cells to divide. In differentiated cell types, this same signaling pathway appears to induce endoreplication by stimulating cells to grow instead of dividing. This model suggests that there are intrinsic differences between an undifferentiated and differentiated cell that trigger different repair outcomes using the same core Hippo signaling components.
